PRKCD-PDPK1-PRG2 complex
Homo sapiens, CORUM

PDK1-dependent phosphorylation of PKCdelta in vitro was stimulated by combined PKC and PDK1 activators. (PMID:9748166)

Functions: phosphatidylinositol 3-kinase regulator activity
Cell line: Human embryonic kidney (293) cells
Purification: coimmunoprecipitation
Reference: PMID 9748166

Subunits (3):
- PDPK1 (3-phosphoinositide dependent protein kinase 1): 3-phosphoinositide-dependent protein kinase 1
- PRG2 (proteoglycan 2, pro eosinophil major basic protein): Bone marrow proteoglycan
- PRKCD (protein kinase C delta): Protein kinase C delta type
